Reaction: 4-hydroxybenzoyl-CoA + 2 H(+) + a reduced 2[4Fe-4s] ferredoxin = benzoyl-CoA + an oxidized 2[4Fe-4s] ferredoxin + H2O
Mass and charge balanced.
Compounds:
- 4-hydroxybenzoyl-CoA (MNXM1104715; chebi:57356), C28H36N7O18P3S, charge -4, SMILES CC(C)(COP(=O)([O-])OP(=O)([O-])OC[C@H]1O[C@@H](N2C=NC3=C2N=CN=C3N)[C@H](O)[C@@H]1OP(=O)([O-])[O-])[C@@H](O)C(=O)NCCC(=O)NCCSC(=O)C1=CC=C(O)C=C1
- H(+) (MNXM1; mnx:PROTON), H, charge 1, SMILES [H+]
- a reduced 2[4Fe-4s] ferredoxin (MNXM732533; metacycM:Reduced-2-4Fe-4S-Ferredoxins), Fe4S4*16, charge 2, SMILES [*][*][Fe+2]1([*][*])[S-2][Fe+3]([*][*])([*][*])[S-2]1.[*][*][Fe+2]1([*][*])[S-2][Fe+3]([*][*])([*][*])[S-2]1
- benzoyl-CoA (MNXM1363941; chebi:57369), C28H36N7O17P3S, charge -4, SMILES CC(C)(COP(=O)([O-])OP(=O)([O-])OC[C@H]1O[C@@H](N2C=NC3=C2N=CN=C3N)[C@H](O)[C@@H]1OP(=O)([O-])[O-])[C@@H](O)C(=O)NCCC(=O)NCCSC(=O)C1=CC=CC=C1
- an oxidized 2[4Fe-4s] ferredoxin (MNXM732259; metacycM:Oxidized-2-4Fe-4S-Ferredoxins), Fe4S4*16, charge 4, SMILES [*][*][Fe+3]1([*][*])[S-2][Fe+3]([*][*])([*][*])[S-2]1.[*][*][Fe+3]1([*][*])[S-2][Fe+3]([*][*])([*][*])[S-2]1
- H2O (WATER; mnx:WATER), H2O, charge 0, SMILES [H]O[H]

The same reaction in each source database:
- MetaCyc: benzoyl-CoA + an oxidized 2[4Fe-4s] ferredoxin + H2O <= 4-hydroxybenzoyl-CoA + a reduced 2[4Fe-4s] ferredoxin + 2 H+

Names: 4-hydroxybenzoyl-CoA reductase
EC numbers: 1.1.7.1 (4-hydroxybenzoyl-CoA reductase)
Source identifiers: MetaCyc OHBENZCOARED-RXN
MetaNetX MNXR116103
